MNXR169486: ultra-long-chain fatty acid omega-hydroxylase

Reaction: reduced [NADPH--hemoprotein reductase] (MNXM1090405) + triacontanoate (MNXM61353) + O2 (MNXM735438) = oxidized [NADPH--hemoprotein reductase] (MNXM1090406) + omega-hydroxy-triacontanoate (MNXM27373) + H2O (WATER)
Not balanced or not checked.
EC numbers: 1.14.14.177 (ultra-long-chain fatty acid omega-hydroxylase)

The same reaction in each source database:
- Rhea 50336: triacontanoate + reduced [NADPH--hemoprotein reductase] + O2 = omega-hydroxy-triacontanoate + oxidized [NADPH--hemoprotein reductase] + H2O + H(+)
